Organism: Homo sapiens
Source: miRTarBase
Content: experimentally tested microRNA to target interactions; genes are those of the organism named

Weak evidence from HITS-CLIP, PMID 19536157 (4):
CENPM, PAQR7, TBC1D13, TFCP2L1

Weak evidence from HITS-CLIP, PMID 23313552 (4):
- ZNF107 (zinc finger protein 107)
- CAV1 (caveolin 1)
- TFRC (transferrin receptor)
- RPL37A (ribosomal protein L37a)

Weak evidence from HITS-CLIP, PMID 23706177 (5):
DNAH9, MCUR1, SMS, IBA57, MYPN

Weak evidence from HITS-CLIP, PMID 23824327 (6):
- APBB3 (amyloid beta precursor protein binding family B member 3)
- NDUFA10 (NADH:ubiquinone oxidoreductase subunit A10)
- ZNF106 (zinc finger protein 106)
- SH2D4A (SH2 domain containing 4A)
- ATP8B3 (ATPase phospholipid transporting 8B3)
- TEAD3 (TEA domain transcription factor 3)

Weak evidence from PAR-CLIP, PMID 20371350 (8):
- CHMP4B (charged multivesicular body protein 4B)
- RPS28 (ribosomal protein S28)
- ST3GAL5 (ST3 beta-galactoside alpha-2,3-sialyltransferase 5)
- MSANTD4 (Myb/SANT DNA binding domain containing 4 with coiled-coils)
- ATXN1 (ataxin 1)
- EFNA3 (ephrin A3)
- PLAGL2 (PLAG1 like zinc finger 2)
- RACGAP1 (Rac GTPase activating protein 1)

Weak evidence from PAR-CLIP, PMID 21572407 (13):
- YARS1 (tyrosyl-tRNA synthetase 1)
- GOLIM4 (golgi integral membrane protein 4)
- FCF1 (FCF1 rRNA-processing protein)
- SLC67A2 (solute carrier family 67 member 2)
- DHX33 (DEAH-box helicase 33)
- KIF3B (kinesin family member 3B)
- EMB (embigin)
- FBXL20 (F-box and leucine rich repeat protein 20)
- TNPO1 (transportin 1)
- ATP5MJ (ATP synthase membrane subunit j)
- RAB23 (RAB23, member RAS oncogene family)
- ZNF585B (zinc finger protein 585B)
- ITGA2 (integrin subunit alpha 2)

Weak evidence from PAR-CLIP, PMID 22012620 (5):
ALDOA DGAT1 PKP1 PLEKHA6 TRIM71

Weak evidence from PAR-CLIP, PMID 22100165 (9):
- CNIH4 (cornichon family member 4)
- RBM3 (RNA binding motif protein 3)
- LUC7L3 (LUC7 like 3 pre-mRNA splicing factor)
- ALG14 (ALG14 UDP-N-acetylglucosaminyltransferase subunit)
- LRWD1 (leucine rich repeats and WD repeat domain containing 1)
- WSB1 (WD repeat and SOCS box containing 1)
- GOLGA8A (golgin A8 family member A)
- FMNL3 (formin like 3)
- GOLGA8B (golgin A8 family member B)

Weak evidence from PAR-CLIP, PMID 22291592 (2):
TENT5A, TMEM255B

Weak evidence from PAR-CLIP, PMID 23446348 (12):
- HAUS3 (HAUS augmin like complex subunit 3)
- ASGR2 (asialoglycoprotein receptor 2)
- CDK1 (cyclin dependent kinase 1)
- CAMSAP1 (calmodulin regulated spectrin associated protein 1)
- KLHL15 (kelch like family member 15)
- UBXN2A (UBX domain protein 2A)
- DCTN5 (dynactin subunit 5)
- MAPRE1 (microtubule associated protein RP/EB family member 1)
- PARVG (parvin gamma)
- PPIL1 (peptidylprolyl isomerase like 1)
- ATG14 (autophagy related 14)
- NPM1 (nucleophosmin 1)

Weak evidence from PAR-CLIP, PMID 23592263 (29):
- ZNF843 (zinc finger protein 843)
- STX7 (syntaxin 7)
- KRR1 (KRR1 small subunit processome component)
- RBPJ (recombination signal binding protein for immunoglobulin kappa J region)
- TM4SF1 (transmembrane 4 L six family member 1)
- POC1A (POC1 centriolar protein A)
- TNRC6A (trinucleotide repeat containing adaptor 6A)
- PTP4A1 (protein tyrosine phosphatase 4A1)
- P3H1 (prolyl 3-hydroxylase 1)
- LRRC4B (leucine rich repeat containing 4B)
- RNF185 (ring finger protein 185)
- BRPF1 (bromodomain and PHD finger containing 1)
- SPINDOC (spindlin interactor and repressor of chromatin binding)
- AK2 (adenylate kinase 2)
- HAND2 (heart and neural crest derivatives expressed 2)
- ALDH3B1 (aldehyde dehydrogenase 3 family member B1)
- HOXA3 (homeobox A3)
- GATAD2B (GATA zinc finger domain containing 2B)
- YWHAE (tyrosine 3-monooxygenase/tryptophan 5-monooxygenase activation protein epsilon)
- PER1 (period circadian regulator 1)
- DYRK3 (dual specificity tyrosine phosphorylation regulated kinase 3)
- TSTD2 (thiosulfate sulfurtransferase like domain containing 2)
- RTL8C (retrotransposon Gag like 8C)
- RAB2A (RAB2A, member RAS oncogene family)
- XKR4 (XK related 4)
- WBP2 (WW domain binding protein 2)
- CALR (calreticulin)
- SCD (stearoyl-CoA desaturase)
- DOCK11 (dedicator of cytokinesis 11)

Weak evidence from PAR-CLIP, PMID 24398324 (5):
- E2F6 (E2F transcription factor 6)
- PRICKLE2 (prickle planar cell polarity protein 2)
- NRAS (NRAS proto-oncogene, GTPase)
- FZD6 (frizzled class receptor 6)
- REXO1 (RNA exonuclease 1 homolog)

Weak evidence from PAR-CLIP, PMID 26701625 (33):
- G3BP2 (G3BP stress granule assembly factor 2)
- VASP (vasodilator stimulated phosphoprotein)
- LUZP1 (leucine zipper protein 1)
- PYCR1 (pyrroline-5-carboxylate reductase 1)
- RAB5C (RAB5C, member RAS oncogene family)
- TRAPPC10 (trafficking protein particle complex subunit 10)
- MECP2 (methyl-CpG binding protein 2)
- BCL2L1 (BCL2 like 1)
- TPI1 (triosephosphate isomerase 1)
- RUSF1 (RUS family member 1)
- TNFAIP1 (TNF alpha induced protein 1)
- COL1A1 (collagen type I alpha 1 chain)
- TTYH3 (tweety family member 3)
- MAPKAPK2 (MAPK activated protein kinase 2)
- GPRC5A (G protein-coupled receptor class C group 5 member A)
- GAN (gigaxonin)
- DUSP14 (dual specificity phosphatase 14)
- MLX (MAX dimerization protein MLX)
- CAPZB (capping actin protein of muscle Z-line subunit beta)
- FZR1 (fizzy and cell division cycle 20 related 1)
- SERTAD2 (SERTA domain containing 2)
- LATS2 (large tumor suppressor kinase 2)
- PDP1 (pyruvate dehydrogenase phosphatase catalytic subunit 1)
- ELK4 (ETS transcription factor ELK4)
- PRRC2B (proline rich coiled-coil 2B)
- SEC61A1 (SEC61 translocon subunit alpha 1)
- PLEKHB2 (pleckstrin homology domain containing B2)
- PHF21A (PHD finger protein 21A)
- GDI1 (GDP dissociation inhibitor 1)
- ATP8A2 (ATPase phospholipid transporting 8A2)
- EHD2 (EH domain containing 2)
- OGDH (oxoglutarate dehydrogenase)
- SPRYD3 (SPRY domain containing 3)

Weak evidence from PAR-CLIP, PMID 27292025 (17):
BCAS4, BTG2, CHMP1B, CRCP, CYP8B1, G6PC3, HSP90B1, MCRIP2, MDK, PLAA, PRR13, RPL24, SMIM19, SPON2, TANK, ZNF264, ZNF805

microRNA: hsa-miR-4468
